HDG2, homeobox-leucine zipper protein HDG2 (Arabidopsis thaliana)

Lipid-related gene in the LIPID MAPS Proteome Database (LMP010477). Gene ID 839256. UniProt B3H6Y4, Q94C37.

Synonyms: homeodomain GLABROUS 2; YUP8H12.16; YUP8H12_16
Summary: Encodes a homeobox-leucine zipper family protein belonging to the HD-ZIP IV family. Mutants have trichomes that appear glass-like under a dissecting microscope as compared to the wild-type trichomes. The mutations do not affect trichome growth or branch number.
Similarity: Contains START domain.
Subcellular Location: Nucleus .
GO function: lipid binding (IEA); sequence-specific DNA binding (IEA)
GO process: regulation of transcription, DNA-templated (IEA)
GO component: nucleus (IEA)
Domains: Homeobox domain; Homeobox, conserved site; Homeodomain-like; START-like domain; START_lipid-bd_dom